EC 2.1.1.39: inositol 3-methyltransferase

Other names: inositol L-1-methyltransferase; myo-inositol 1-methyltransferase; myo-inositol 1-O-methyltransferase; S-adenosyl-L-methionine:myo-inositol 1-O-methyltransferase
Class: Transferases (EC 2.-.-.-) > Transferring one-carbon groups (EC 2.1.-.-) > Methyltransferases (EC 2.1.1.-)
Reaction catalysed:
- myo-inositol + S-adenosyl-L-methionine = 1D-3-O-methyl-myo-inositol + S-adenosyl-L-homocysteine + H(+)
Rhea reactions: myo-inositol + S-adenosyl-L-methionine = 1D-3-O-methyl-myo-inositol + S-adenosyl-L-homocysteine + H(+) (RHEA:18877)
